Reaction: Oxoformycin B + H2O2 = O2 + formycin B + H2O
Mass and charge balanced.
Compounds:
- Oxoformycin B (MNXM168757; sabiorkM:27168), C10H12N4O6, charge 0, SMILES O=C1N=C2C([C@@H]3O[C@H](CO)[C@@H](O)[C@H]3O)=NNC2=C(O)N1
- H2O2 (MNXM732620; chebi:16240), H2O2, charge 0, SMILES [H]OO[H]
- O2 (MNXM735438; chebi:15379), O2, charge 0, SMILES O=O
- formycin B (MNXM737904; chebi:42654), C10H12N4O5, charge 0, SMILES O=C1N=CNC2=C1NN=C2[C@@H]1O[C@H](CO)[C@@H](O)[C@H]1O
- H2O (WATER; mnx:WATER), H2O, charge 0, SMILES [H]O[H]

The same reaction in each source database:
- SABIO-RK: H2O + O2 + Formycin B = H2O2 + Oxoformycin B

Names: xanthine oxidase
EC numbers: 1.17.3.2 (xanthine oxidase)
Source identifiers: SABIO-RK 11905
MetaNetX MNXR130902
